# Module M83: NAD biosynthetic process

Organism: Bacillus subtilis subsp. subtilis str. 168
Source: Abasy Atlas
Method: natural decomposition of the regulatory network into locally independent modules

Genes:
- nadA: quinolinate synthase A
- nadB: L-aspartate oxidase
- nadC: nicotinate-nucleotide pyrophosphorylase
- nadR: transcription repressor NadR
- naiP
- nifS: cysteine desulfurase NifS

Enriched processes: NAD biosynthetic process (GO:0009435, q = 1.4e-06)
